Regulon: HutC regulon
Species: Photobacterium profundum SS9
Database: RegPrecise 3
Biological process: Histidine utilization
Effector: cis-Urocanic acid
Regulator family: GntR/Others
Regulator locus tag: PBPRA2169
Regulog: HutC - Vibrionales
Regulator type: Transcription factor
Regulation mode: repressor
Size: 5 genes in 2 operons
Method: comparative genomics reconstruction; positions are relative to the first gene's start codon

Regulated operons:
Operon hutI-hutG2-hutU-hutH
  Site: TTATTTGTATATACATATTG at -68 (score 5.3)
  hutI (PBPRA2170): Imidazolonepropionase (EC 3.5.2.7)
  hutG2 (PBPRA2171): Formiminoglutamase (EC 3.5.3.8)
  hutU (PBPRA2172): Urocanate hydratase (EC 4.2.1.49)
  hutH (PBPRA2173): Histidine ammonia-lyase (EC 4.3.1.3)
Operon hutC
  Site: TTATTTGTATAGGCAATTAT at -32 (score 5.2)
  hutC (PBPRA2169): Histidine utilization repressor, GntR family
